Organism: Homo sapiens
Source: miRTarBase
Content: experimentally tested microRNA to target interactions; genes are those of the organism named

Weak evidence from HITS-CLIP, PMID 19536157 (8):
- BRMS1 (BRMS1 transcriptional repressor and anoikis regulator)
- CACNA2D1 (calcium voltage-gated channel auxiliary subunit alpha2delta 1)
- CFAP410 (cilia and flagella associated protein 410)
- PARD3B (par-3 family cell polarity regulator beta)
- RPS9 (ribosomal protein S9)
- STX1B (syntaxin 1B)
- TIGAR (TP53 induced glycolysis regulatory phosphatase)
- TRMT5 (tRNA methyltransferase 5)

Weak evidence from HITS-CLIP, PMID 23313552 (5):
- CNEP1R1 (CTD nuclear envelope phosphatase 1 regulatory subunit 1)
- GNAS (GNAS complex locus)
- OLA1 (Obg like ATPase 1)
- USP5 (ubiquitin specific peptidase 5)
- ZFAND1 (zinc finger AN1-type containing 1)

Weak evidence from HITS-CLIP, PMID 23824327 (16):
- CD44 (CD44 molecule (IN blood group))
- DPF2 (double PHD fingers 2)
- EID2B (EP300 interacting inhibitor of differentiation 2B)
- EPOR (erythropoietin receptor)
- HS3ST1 (heparan sulfate-glucosamine 3-sulfotransferase 1)
- IYD (iodotyrosine deiodinase)
- KAT7 (lysine acetyltransferase 7)
- KCNJ11 (potassium inwardly rectifying channel subfamily J member 11)
- NDUFB5 (NADH:ubiquinone oxidoreductase subunit B5)
- POLM (DNA polymerase mu)
- RUSF1 (RUS family member 1)
- SPATA3 (spermatogenesis associated 3)
- SRPRB (SRP receptor subunit beta)
- STRN (striatin)
- TIMM10 (translocase of inner mitochondrial membrane 10)
- TRAPPC3L (trafficking protein particle complex subunit 3L)

Weak evidence from PAR-CLIP, HITS-CLIP, PMID 21572407 (1):
- ARHGAP42 (Rho GTPase activating protein 42)

Weak evidence from PAR-CLIP, PMID 20371350 (7):
- AASDHPPT (aminoadipate-semialdehyde dehydrogenase-phosphopantetheinyl transferase)
- ARHGEF7 (Rho guanine nucleotide exchange factor 7)
- ARID1A (AT-rich interaction domain 1A)
- CCNT1 (cyclin T1)
- NUP50 (nucleoporin 50)
- PCNA (proliferating cell nuclear antigen)
- TMPO (thymopoietin)

Weak evidence from PAR-CLIP, PMID 21572407 (8):
CNNM2, CRAMP1, GLO1, GTF2A1, NKIRAS2, OSBPL9, TNKS2, TRIM4

Weak evidence from PAR-CLIP, PMID 22012620 (3):
SGTB, UBE2D4, MYCN

Weak evidence from PAR-CLIP, PMID 23446348 (1):
RPS23

Weak evidence from PAR-CLIP, PMID 23592263 (7):
- BPTF (bromodomain PHD finger transcription factor)
- E2F3 (E2F transcription factor 3)
- LARP4B (La ribonucleoprotein 4B)
- MEMO1 (mediator of cell motility 1)
- NCOA3 (nuclear receptor coactivator 3)
- PERP (p53 apoptosis effector related to PMP22)
- SLC38A2 (solute carrier family 38 member 2)

Weak evidence from PAR-CLIP, PMID 24398324 (1):
- CASTOR2 (cytosolic arginine sensor for mTORC1 subunit 2)

Weak evidence from PAR-CLIP, PMID 26701625 (2):
ZC3H7B, EREG

Weak evidence from PAR-CLIP, PMID 27292025 (1):
CADPS2

microRNA: hsa-miR-4642
